Caption: Early steps in saikosaponin biosynthetic pathway. ACAT, acetyl-CoA acetyltransferase; β-AS, β-amyrin synthase; DMAPP, dimethylallyl pyrophosphate; FPS, farnesyl diphosphate synthase; FPP, farnesyl pyrophosphate; HMG-CoA, 3-hydroxy-3-methylglutaryl-CoA; HMGR, HMG-CoA reductase; HMGS, HMG-CoA synthase; IPP, isopentenyl pyrophosphate; IPPI, isopentenyl diphosphate isomerase; MDD, mevalonate diphosphate decarboxylase; MK, mevalonate kinase; PMK, phosphomevalonate kinase; SE, squalene epoxidase; SS, squalene synthase.
Paper: Putative Genes Involved in Saikosaponin Biosynthesis in Bupleurum Species. Tsai-Yun Lin, et al. Int J Mol Sci. 2013 Jun;14(6):12806-12826. PMC3709813, F4
Pathway figure: Early steps in saikosaponin biosynthetic pathway
